SneP, Cytochrome P450 (MITE MITE0000471; uniprot UPI00160C074B, genpept WXH40812.1)

Cofactors: Heme, Fe
SneP forms two biaryl cross-links (C-C and ether) on the core peptide sequence of YSYY

Reaction 1: biaryl bond formation, cyclization, oxidation. SneP catalyzes C–C and an ether linkage on the YSYY motif
  CCC(C)C(NC(=O)C(N)CCSC)C(=O)NC(CC(C)C)C(=O)NC(C(=O)NCC(=O)NC(C)C(=O)NC(CC(C)C)C(=O)NC(Cc1ccccc1)C(=O)NC(C)C(=O)NC(CCCNC(=N)N)C(=O)NC(CC(C)C)C(=O)NC(C(=O)NC(CCCNC(=N)N)C(=O)NC(CCCCN)C(=O)NC(CC(=O)O)C(=O)NC(CCCNC(=N)N)C(=O)NC(CC(C)C)C(=O)NC(C(=O)NC(CC(C)C)C(=O)N1CCCC1C(=O)NC(Cc1ccc(O)cc1)C(=O)NC(CO)C(=O)NC(Cc1ccc(O)cc1)C(=O)NC(Cc1ccc(O)cc1)C(=O)O)C(C)O)C(C)O)C(C)O => CCC(C)C(NC(=O)C(N)CCSC)C(=O)NC(CC(C)C)C(=O)NC(C(=O)NCC(=O)NC(C)C(=O)NC(CC(C)C)C(=O)NC(Cc1ccccc1)C(=O)NC(C)C(=O)NC(CCCNC(=N)N)C(=O)NC(CC(C)C)C(=O)NC(C(=O)NC(CCCNC(=N)N)C(=O)NC(CCCCN)C(=O)NC(CC(=O)O)C(=O)NC(CCCNC(=N)N)C(=O)NC(CC(C)C)C(=O)NC(C(=O)NC(CC(C)C)C(=O)N1CCCC1C(=O)NC1Cc2ccc(cc2)Oc2cc3cc(c2O)-c2cc(ccc2O)CC(C(=O)O)NC(=O)C(C3)NC(=O)C(CO)NC1=O)C(C)O)C(C)O)C(C)O (SneP catalyzes biaryl C-C and biaryl ether cross-link on the precursor peptide SneA, before the release of mature crosslinked peptide YSYY. SneA: MILTGALFARLTRKDRLTLPYSYY) [intermediate]
  reaction SMARTS: [#6:1]-[#6:2]-[#6:3](-[#6:5](-[#6:15](-[#7:17]-[#6:18](-[#6:23](-[#7:25]-[#6:26](-[#6:200](-[#8:202])-[#6:201])-[#6:27](-[#7:29]-[#6:30]-[#6:31](-[#7:33]-[#6:34](-[#6:36](-[#7:38]-[#6:39](-[#6:44](-[#7:46]-[#6:47](-[#6:55](-[#7:57]-[#6:58](-[#6:60](-[#7:62]-[#6:63](-[#6:71](-[#7:73]-[#6:74](-[#6:79](-[#7:81]-[#6:82](-[#6:197](-[#8:199])-[#6:198])-[#6:83](-[#7:85]-[#6:86](-[#6:94](-[#7:96]-[#6:97](-[#6:103](-[#7:105]-[#6:106](-[#6:111](-[#7:113]-[#6:114](-[#6:122](-[#7:124]-[#6:125](-[#6:130](-[#7:132]-[#6:133](-[#6:194](-[#8:196])-[#6:195])-[#6:134](-[#7:136]-[#6:137](-[#6:142](-[#7:144]1-[#6:148](-[#6:149](-[#7:151]-[#6:152](-[#6:161](-[#7:163]-[#6:164](-[#6:167](-[#7:169]-[#6:170](-[#6:179](-[#7:181]-[#6:182](-[#6:191](-[#8:193])=[#8:192])-[#6:183]-[#6:184]2:[#6:190]:[#6:189]:[#6:187](-[#8:188]):[#6:186]:[#6:185]:2)=[#8:180])-[#6:171]-[#6:172]2:[#6:178]:[#6:177]:[#6:175](-[#8:176]):[#6:174]:[#6:173]:2)=[#8:168])-[#6:165]-[#8:166])=[#8:162])-[#6:153]-[#6:154]2:[#6:160]:[#6:159]:[#6:157](-[#8:158]):[#6:156]:[#6:155]:2)=[#8:150])-[#6:147]-[#6:146]-[#6:145]-1)=[#8:143])-[#6:138]-[#6:139](-[#6:141])-[#6:140])=[#8:135])=[#8:131])-[#6:126]-[#6:127](-[#6:129])-[#6:128])=[#8:123])-[#6:115]-[#6:116]-[#6:117]-[#7:118]-[#6:119](-[#7:121])=[#7:120])=[#8:112])-[#6:107]-[#6:108](-[#8:110])=[#8:109])=[#8:104])-[#6:98]-[#6:99]-[#6:100]-[#6:101]-[#7:102])=[#8:95])-[#6:87]-[#6:88]-[#6:89]-[#7:90]-[#6:91](-[#7:93])=[#7:92])=[#8:84])=[#8:80])-[#6:75]-[#6:76](-[#6:78])-[#6:77])=[#8:72])-[#6:64]-[#6:65]-[#6:66]-[#7:67]-[#6:68](-[#7:70])=[#7:69])=[#8:61])-[#6:59])=[#8:56])-[#6:48]-[#6:49]1:[#6:54]:[#6:53]:[#6:52]:[#6:51]:[#6:50]:1)=[#8:45])-[#6:40]-[#6:41](-[#6:43])-[#6:42])=[#8:37])-[#6:35])=[#8:32])=[#8:28])=[#8:24])-[#6:19]-[#6:20](-[#6:22])-[#6:21])=[#8:16])-[#7:6]-[#6:7](-[#6:9](-[#6:11]-[#6:12]-[#16:13]-[#6:14])-[#7:10])=[#8:8])-[#6:4]>>[#6:1]-[#6:2]-[#6:3](-[#6:5](-[#6:15](-[#7:17]-[#6:18](-[#6:23](-[#7:25]-[#6:26](-[#6:200](-[#8:202])-[#6:201])-[#6:27](-[#7:29]-[#6:30]-[#6:31](-[#7:33]-[#6:34](-[#6:36](-[#7:38]-[#6:39](-[#6:44](-[#7:46]-[#6:47](-[#6:55](-[#7:57]-[#6:58](-[#6:60](-[#7:62]-[#6:63](-[#6:71](-[#7:73]-[#6:74](-[#6:79](-[#7:81]-[#6:82](-[#6:197](-[#8:199])-[#6:198])-[#6:83](-[#7:85]-[#6:86](-[#6:94](-[#7:96]-[#6:97](-[#6:103](-[#7:105]-[#6:106](-[#6:111](-[#7:113]-[#6:114](-[#6:122](-[#7:124]-[#6:125](-[#6:130](-[#7:132]-[#6:133](-[#6:194](-[#8:196])-[#6:195])-[#6:134](-[#7:136]-[#6:137](-[#6:142](-[#7:144]1-[#6:148](-[#6:149](-[#7:151]-[#6:152]2-[#6:161](=[#8:162])-[#7:163]-[#6:164](-[#6:165]-[#8:166])-[#6:167](=[#8:168])-[#7:169]-[#6:170]3-[#6:171]-[#6:172]4:[#6:178]:[#6:177](-[#6:186]5:[#6:187](-[#8:188]):[#6:189]:[#6:190]:[#6:184](-[#6:183]-[#6:182](-[#7:181]-[#6:179]-3=[#8:180])-[#6:191](-[#8:193])=[#8:192]):[#6:185]:5):[#6:175](-[#8:176]):[#6:174](:[#6:173]:4)-[#8:158]-[#6:157]3:[#6:156]:[#6:155]:[#6:154](:[#6:160]:[#6:159]:3)-[#6:153]-2)=[#8:150])-[#6:147]-[#6:146]-[#6:145]-1)=[#8:143])-[#6:138]-[#6:139](-[#6:141])-[#6:140])=[#8:135])=[#8:131])-[#6:126]-[#6:127](-[#6:129])-[#6:128])=[#8:123])-[#6:115]-[#6:116]-[#6:117]-[#7:118]-[#6:119](-[#7:121])=[#7:120])=[#8:112])-[#6:107]-[#6:108](-[#8:110])=[#8:109])=[#8:104])-[#6:98]-[#6:99]-[#6:100]-[#6:101]-[#7:102])=[#8:95])-[#6:87]-[#6:88]-[#6:89]-[#7:90]-[#6:91](-[#7:93])=[#7:92])=[#8:84])=[#8:80])-[#6:75]-[#6:76](-[#6:77])-[#6:78])=[#8:72])-[#6:64]-[#6:65]-[#6:66]-[#7:67]-[#6:68](-[#7:70])=[#7:69])=[#8:61])-[#6:59])=[#8:56])-[#6:48]-[#6:49]1:[#6:50]:[#6:51]:[#6:52]:[#6:53]:[#6:54]:1)=[#8:45])-[#6:40]-[#6:41](-[#6:42])-[#6:43])=[#8:37])-[#6:35])=[#8:32])=[#8:28])=[#8:24])-[#6:19]-[#6:20](-[#6:21])-[#6:22])=[#8:16])-[#7:6]-[#6:7](-[#6:9](-[#6:11]-[#6:12]-[#16:13]-[#6:14])-[#7:10])=[#8:8])-[#6:4]
  evidence: Heterologous expression; doi:10.1021/jacs.3c07416

References: doi:10.1021/jacs.3c07416